# Oleamide
KEGG compound C19670
Also called: Oleyl amide; (Z)-9-Octadecenamide

[Properties]
Formula: C18H35NO
Exact mass: 281.2719
Mol weight: 281.48

[Reactions]
Oleamide + H2O <=> (9Z)-Octadecenoic acid + Ammonia (R09537, EC 3.5.1.99)

[Classification]
Lipids > FA  Fatty acyls > FA08 Fatty amides > FA0801 Primary amides

[Cross-references]
CAS: 301-02-0
PubChem: 135626138
LIPIDMAPS: LMFA08010004
